Reaction catalysed:
- a (3R)-hydroxyacyl-[ACP] + NAD(+) = a 3-oxoacyl-[ACP] + NADH + H(+)
Rhea reactions: a (3R)-hydroxyacyl-[ACP] + NAD(+) = a 3-oxoacyl-[ACP] + NADH + H(+) (RHEA:19913)
Pathways recorded on its proteins:
- Lipid metabolism; fatty acid metabolism (1)

Swiss-Prot proteins (1 in 1 organisms):
- Mycobacterium tuberculosis (strain ATCC 25618 / H37Rv): fabG4 (I6Y778)

This is EC 1.1.1.212, 3-oxoacyl-[acyl-carrier-protein] reductase (NADH).
Class: Oxidoreductases (EC 1.-.-.-) > Acting on the CH-OH group of donors (EC 1.1.-.-) > With NAD(+) or NADP(+) as acceptor (EC 1.1.1.-)
Comments:
- Forms part of the fatty acid synthase system in plants.
- Can be separated from EC 1.1.1.100.
